Pathway figure: Activation of dopamine receptor D1 promotes osteogenic differentiation and reduces glucocorticoid-induced bone loss by upregulating the ERK1/2 signaling pathway
Paper: Activation of dopamine receptor D1 promotes osteogenic differentiation and reduces glucocorticoid-induced bone loss by upregulating the ERK1/2 signaling pathway. Jie Zhu, et al. Mol Med. 2022;28:23. PMC8862482, SF1

Caption: Dexamethasone inhibites osteogenic differentiation and induces bone loss by inhibiting the activation of dopamine receptor D1 via downregulating the ERK1/2 signaling pathway
